Organism: Buchnera aphidicola subsp. Schizaphis graminum (strain Sg)

Sub-pathway: L-threonine from L-aspartate
Step 1 of 5: Bifunctional aspartokinase/homoserine dehydrogenase, gene thrA (BUsg_188), UniProt Q8K9U9, EC 2.7.2.4, 1.1.1.3
  L-aspartate 4-semialdehyde + NADPH + H(+) => L-homoserine + NADP(+) [RHEA:15761]
  L-aspartate 4-semialdehyde + NADH + H(+) => L-homoserine + NAD(+) [RHEA:15757]
  L-aspartate + ATP => 4-phospho-L-aspartate + ADP [RHEA:23776]
  Cofactors: a metal cation
  Function: Bifunctional aspartate kinase and homoserine dehydrogenase that catalyzes the first and the third steps toward the synthesis of lysine, methionine and threonine from aspartate.
  Evidence for the pathway: by similarity
Step 2 of 5: Aspartate-semialdehyde dehydrogenase, gene asd (BUsg_433), UniProt Q8K9B5, EC 1.2.1.11
  L-aspartate 4-semialdehyde + phosphate + NADP(+) = 4-phospho-L-aspartate + NADPH + H(+) [RHEA:24284]
  Evidence for the pathway: by sequence model
Step 3 of 5: Bifunctional aspartokinase/homoserine dehydrogenase, gene thrA (BUsg_188), UniProt Q8K9U9, EC 2.7.2.4, 1.1.1.3
  L-aspartate 4-semialdehyde + NADPH + H(+) => L-homoserine + NADP(+) [RHEA:15761]
  L-aspartate 4-semialdehyde + NADH + H(+) => L-homoserine + NAD(+) [RHEA:15757]
  L-aspartate + ATP => 4-phospho-L-aspartate + ADP [RHEA:23776]
  Cofactors: a metal cation
  Evidence for the pathway: by similarity
Step 4 of 5: Homoserine kinase, gene thrB (BUsg_187), UniProt Q8K9V0, EC 2.7.1.39
  L-homoserine + ATP = O-phospho-L-homoserine + ADP + H(+) [RHEA:13985]
  Location: Cytoplasm
  Evidence for the pathway: by sequence model
Step 5 of 5: Threonine synthase, gene thrC (BUsg_186), UniProt Q8K9V1, EC 4.2.3.1
  O-phospho-L-homoserine + H2O = L-threonine + phosphate [RHEA:10840]
  Cofactors: pyridoxal 5'-phosphate
  Function: Catalyzes the gamma-elimination of phosphate from L-phosphohomoserine and the beta-addition of water to produce L-threonine.

Pathway: L-threonine biosynthesis (amino-acid biosynthesis) in Buchnera aphidicola subsp. Schizaphis graminum (strain Sg).
